Organism: Buchnera aphidicola subsp. Baizongia pistaciae (strain Bp)

Sub-pathway: (S)-dihydroorotate from bicarbonate
Step 1 of 3: Carbamoyl phosphate synthase small chain, gene carA (bbp_135), UniProt P59576, EC 6.3.5.5
  hydrogencarbonate + L-glutamine + 2 ATP + H2O = carbamoyl phosphate + L-glutamate + 2 ADP + phosphate + 2 H(+) [RHEA:18633]
  L-glutamine + H2O = L-glutamate + NH4(+) [RHEA:15889]
  Function: Small subunit of the glutamine-dependent carbamoyl phosphate synthetase (CPSase). CPSase catalyzes the formation of carbamoyl phosphate from the ammonia moiety of glutamine, carbonate, and phosphate donated by ATP, constituting the first step of 2 biosynthetic pathways, one leading to arginine and/or urea and the other to pyrimidine nucleotides. The small subunit (glutamine amidotransferase) binds and cleaves glutamine to supply the large subunit with the substrate ammonia.
  Evidence for the pathway: by sequence model
Step 1 of 3: Carbamoyl phosphate synthase large chain, gene carB (bbp_134), UniProt P59448, EC 6.3.4.16, 6.3.5.5
  hydrogencarbonate + L-glutamine + 2 ATP + H2O = carbamoyl phosphate + L-glutamate + 2 ADP + phosphate + 2 H(+) [RHEA:18633]
  hydrogencarbonate + NH4(+) + 2 ATP = carbamoyl phosphate + 2 ADP + phosphate + 2 H(+) [RHEA:18029]
  Cofactors: Mg(2+), Mn(2+)
  Function: Large subunit of the glutamine-dependent carbamoyl phosphate synthetase (CPSase). CPSase catalyzes the formation of carbamoyl phosphate from the ammonia moiety of glutamine, carbonate, and phosphate donated by ATP, constituting the first step of 2 biosynthetic pathways, one leading to arginine and/or urea and the other to pyrimidine nucleotides. The large subunit (synthetase) binds the substrates ammonia (free or transferred from glutamine from the small subunit), hydrogencarbonate and ATP and carries out an ATP-coupled ligase reaction, activating hydrogencarbonate by forming carboxy phosphate which reacts with ammonia to form carbamoyl phosphate.
  Evidence for the pathway: by sequence model

Sub-pathway: UMP from orotate
Step 1 of 2: Orotate phosphoribosyltransferase, gene pyrE (bbp_506), UniProt P59575, EC 2.4.2.10
  orotidine 5'-phosphate + diphosphate = orotate + 5-phospho-alpha-D-ribose 1-diphosphate [RHEA:10380]
  Cofactors: Mg(2+)
  Function: Catalyzes the transfer of a ribosyl phosphate group from 5-phosphoribose 1-diphosphate to orotate, leading to the formation of orotidine monophosphate (OMP).
  Evidence for the pathway: by sequence model
Step 2 of 2: Orotidine 5'-phosphate decarboxylase, gene pyrF (bbp_251), UniProt Q89AL6, EC 4.1.1.23
  orotidine 5'-phosphate + H(+) = UMP + CO2 [RHEA:11596]
  Evidence for the pathway: by sequence model

Pathway: UMP biosynthesis via de novo pathway (pyrimidine metabolism) in Buchnera aphidicola subsp. Baizongia pistaciae (strain Bp).
